2-(4-nitrophenyl)-4-(4-fluorophenyl)-5-(4-pyridinyl)-1H-imidazole
Mus musculus, Comparative Toxicogenomics Database, MeSH C408604

2-(4-nitrophenyl)-4-(4-fluorophenyl)-5-(4-pyridinyl)-1H-imidazole results in increased expression of mRNA:
- Map2, Nefm (PMID 16424397)
- Bcl2 (PMID 14685156)

2-(4-nitrophenyl)-4-(4-fluorophenyl)-5-(4-pyridinyl)-1H-imidazole results in decreased activity of protein:
- Mapk11, Mapk14 (PMID 14685156)
- Casp3 (PMID 19010935)

2-(4-nitrophenyl)-4-(4-fluorophenyl)-5-(4-pyridinyl)-1H-imidazole results in decreased expression of mRNA:
- Fgf5, T (PMID 14685156)

2-(4-nitrophenyl)-4-(4-fluorophenyl)-5-(4-pyridinyl)-1H-imidazole results in decreased cleavage of protein:
- Casp3 (PMID 14685156)

2-(4-nitrophenyl)-4-(4-fluorophenyl)-5-(4-pyridinyl)-1H-imidazole affects the phosphorylation of protein:
- Egfr (PMID 19010935)

2-(4-nitrophenyl)-4-(4-fluorophenyl)-5-(4-pyridinyl)-1H-imidazole results in decreased expression of protein:
- Rela (PMID 17135361)

2-(4-nitrophenyl)-4-(4-fluorophenyl)-5-(4-pyridinyl)-1H-imidazole results in decreased phosphorylation of protein:
- Slc6a2 (PMID 25724654)

Interactions in context:
- 2-(4-nitrophenyl)-4-(4-fluorophenyl)-5-(4-pyridinyl)-1H-imidazole inhibits the reaction [(4-(7-chloroquinolin-4-yl)piperazino)(1-phenyl-5-(trifluoromethyl)-1H-pyrazol-4-yl)methanone promotes the reaction [BMP2 protein results in increased expression of ALPL mRNA]] (PMID 25789987)
- 2-(4-nitrophenyl)-4-(4-fluorophenyl)-5-(4-pyridinyl)-1H-imidazole inhibits the reaction [(4-(7-chloroquinolin-4-yl)piperazino)(1-phenyl-5-(trifluoromethyl)-1H-pyrazol-4-yl)methanone promotes the reaction [BMP2 protein results in increased expression of BMP2 mRNA]] (PMID 25789987, 25789987)
- 2-(4-nitrophenyl)-4-(4-fluorophenyl)-5-(4-pyridinyl)-1H-imidazole inhibits the reaction [(4-(7-chloroquinolin-4-yl)piperazino)(1-phenyl-5-(trifluoromethyl)-1H-pyrazol-4-yl)methanone promotes the reaction [BMP2 protein results in increased expression of BMP6 mRNA]] (PMID 25789987)
- 2-(4-nitrophenyl)-4-(4-fluorophenyl)-5-(4-pyridinyl)-1H-imidazole inhibits the reaction [(4-(7-chloroquinolin-4-yl)piperazino)(1-phenyl-5-(trifluoromethyl)-1H-pyrazol-4-yl)methanone promotes the reaction [BMP2 protein results in increased expression of BMP7 mRNA]] (PMID 25789987)
- 2-(4-nitrophenyl)-4-(4-fluorophenyl)-5-(4-pyridinyl)-1H-imidazole inhibits the reaction [Nicotine results in decreased expression of RELA protein] (PMID 17135361)
- 2-(4-nitrophenyl)-4-(4-fluorophenyl)-5-(4-pyridinyl)-1H-imidazole inhibits the reaction [Cocaine results in increased expression of and results in increased phosphorylation of SLC6A2 protein] (PMID 25724654)

Effects on cell and tissue processes:
- 2-(4-nitrophenyl)-4-(4-fluorophenyl)-5-(4-pyridinyl)-1H-imidazole results in decreased apoptotic process, in Embryonic Stem Cells (PMID 19010935)
- 2-(4-nitrophenyl)-4-(4-fluorophenyl)-5-(4-pyridinyl)-1H-imidazole inhibits the reaction [Tretinoin results in increased MAP kinase activity], in Blastocyst, Cell Line (PMID 21626648)
- 2-(4-nitrophenyl)-4-(4-fluorophenyl)-5-(4-pyridinyl)-1H-imidazole inhibits the reaction [Cocaine results in increased positive regulation of norepinephrine uptake], in Prefrontal Cortex, Synaptosomes (PMID 25724654)
